Zur regulon
Bacteroides thetaiotaomicron VPI-5482, RegPrecise 3

Biological process: Zinc homeostasis
Effector: Zinc ion, (Zn2+)
Regulator family: FUR
Regulator locus tag: BT2511
Regulog: Zur - Bacteroidaceae
Regulator type: Transcription factor
Regulation mode: repressor
Size: 6 genes in 3 operons
Method: comparative genomics reconstruction; positions are relative to the first gene's start codon

Regulated operons:
- omp_Zn. Site: ATGCAACTCAGTTGCAA at -77 (score 5.9). Genes: omp_Zn (BT1139): putative zinc-regulated TonB-dependent outer membrane transporter.
- czcB-czcA-czcC. Site: ATGCAAGCAAGTTGCAT at -78 (score 5.7). Genes: czcB (BT2038): Zinc efflux system, CzcB protein; czcA (BT2039): Zinc efflux system, CzcA protein; czcC (BT2040): Zinc efflux system, CzcC protein.
- zntA-zur. Site: TTGCAACTTTGTTGCAC at -56 (score 5.8). Genes: zntA (BT2512): Zinc-regulated zinc transporting ATPase ZntA; zur (BT2511): Zinc homeostasis transcriptional regulator Zur, Fur family.
